Relations of Homo sapiens P4HA3 in PathBank, through Pathway Commons
The pairs below are inferred automatically from reactions and complexes. Any citations are for those, not for the pair itself.

P4HA3 catalyses a step that follows the step catalysed by ABAT; GOT2; GPT; GPT2; TAT.